Pathway: L-histidine biosynthesis
Organism: Mycobacterium avium (strain 104)

Class: Amino-acid biosynthesis

Sub-pathway: L-histidine from 5-phospho-alpha-D-ribose 1-diphosphate
Step 1 of 9: ATP phosphoribosyltransferase, gene hisG (MAV_2393), UniProt A0QFA5, EC 2.4.2.17
  1-(5-phospho-beta-D-ribosyl)-ATP + diphosphate = 5-phospho-alpha-D-ribose 1-diphosphate + ATP [RHEA:18473]
  Cofactors: Mg(2+)
  Regulation: Feedback inhibited by histidine.
  Location: Cytoplasm
  Function: Catalyzes the condensation of ATP and 5-phosphoribose 1-diphosphate to form N'-(5'-phosphoribosyl)-ATP (PR-ATP). Has a crucial role in the pathway because the rate of histidine biosynthesis seems to be controlled primarily by regulation of HisG enzymatic activity.
  Evidence for the pathway: by sequence model
Step 2 of 9: Phosphoribosyl-ATP pyrophosphatase, gene hisE (MAV_2392), UniProt A0QFA4, EC 3.6.1.31
  1-(5-phospho-beta-D-ribosyl)-ATP + H2O = 1-(5-phospho-beta-D-ribosyl)-5'-AMP + diphosphate + H(+) [RHEA:22828]
  Location: Cytoplasm
  Evidence for the pathway: by sequence model
Step 3 of 9: Phosphoribosyl-AMP cyclohydrolase, gene hisI (MAV_3180), UniProt A0QHH5, EC 3.5.4.19
  1-(5-phospho-beta-D-ribosyl)-5'-AMP + H2O = 1-(5-phospho-beta-D-ribosyl)-5-[(5-phospho-beta-D-ribosylamino)methylideneamino]imidazole-4-carboxamide [RHEA:20049]
  Cofactors: Mg(2+), Zn(2+)
  Location: Cytoplasm
  Evidence for the pathway: by sequence model
Step 4 of 9: Phosphoribosyl isomerase A, gene priA (MAV_3183), UniProt A0QHH8, EC 5.3.1.16, 5.3.1.24
  1-(5-phospho-beta-D-ribosyl)-5-[(5-phospho-beta-D-ribosylamino)methylideneamino]imidazole-4-carboxamide = 5-[(5-phospho-1-deoxy-D-ribulos-1-ylimino)methylamino]-1-(5-phospho-beta-D-ribosyl)imidazole-4-carboxamide [RHEA:15469]
  N-(5-phospho-beta-D-ribosyl)anthranilate = 1-(2-carboxyphenylamino)-1-deoxy-D-ribulose 5-phosphate [RHEA:21540]
  Location: Cytoplasm
  Evidence for the pathway: by sequence model
Step 5 of 9: Imidazole glycerol phosphate synthase subunit HisF, gene hisF (MAV_3181), UniProt A0QHH6, EC 4.3.2.10
  5-[(5-phospho-1-deoxy-D-ribulos-1-ylimino)methylamino]-1-(5-phospho-beta-D-ribosyl)imidazole-4-carboxamide + L-glutamine = D-erythro-1-(imidazol-4-yl)glycerol 3-phosphate + 5-amino-1-(5-phospho-beta-D-ribosyl)imidazole-4-carboxamide + L-glutamate + H(+) [RHEA:24793]
  Location: Cytoplasm
  Function: IGPS catalyzes the conversion of PRFAR and glutamine to IGP, AICAR and glutamate. The HisF subunit catalyzes the cyclization activity that produces IGP and AICAR from PRFAR using the ammonia provided by the HisH subunit.
  Evidence for the pathway: by sequence model
Step 6 of 9: Imidazoleglycerol-phosphate dehydratase, gene hisB (MAV_3185), UniProt A0QHI0, EC 4.2.1.19
  D-erythro-1-(imidazol-4-yl)glycerol 3-phosphate = 3-(imidazol-4-yl)-2-oxopropyl phosphate + H2O [RHEA:11040]
  Location: Cytoplasm
  Evidence for the pathway: by sequence model
Step 7 of 9: Histidinol-phosphate aminotransferase, gene hisC (MAV_3186), UniProt A0QHI1, EC 2.6.1.9
  L-histidinol phosphate + 2-oxoglutarate = 3-(imidazol-4-yl)-2-oxopropyl phosphate + L-glutamate [RHEA:23744]
  Cofactors: pyridoxal 5'-phosphate
  Evidence for the pathway: by sequence model
